flavin salvage (MetaCyc pathway; reactions matched in BKMS-react)

- CTP-dependent riboflavin kinase (EC 2.7.1.161); riboflavin kinase (EC 2.7.1.26) [Homo sapiens RFK; Mus musculus Rfk; Saccharomyces cerevisiae S288C FMN1; Escherichia coli K-12 ribF; Arabidopsis thaliana FHY; Bacillus subtilis subsp. subtilis str. 168 ribC, ribR]: ATP + riboflavin = ADP + FMN
   note: natural substrates
   ids: KEGG R00549; MetaCyc RIBOFLAVINKIN-RXN; SABIO-RK 277; BRENDA BR47765
- FAD synthase (EC 2.7.7.2) [Homo sapiens FLAD1; Mus musculus Flad1; Saccharomyces cerevisiae S288C FAD1; Escherichia coli K-12 ribF; Arabidopsis thaliana FADS1, RIBF1, RIBF2; Bacillus subtilis subsp. subtilis str. 168 ribC]: ATP + FMN = diphosphate + FAD
   note: natural substrates
   ids: KEGG R00161; MetaCyc FADSYN-RXN; SABIO-RK 390; BRENDA BR47867
Gene names in square brackets are Swiss-Prot proteins with that EC number.